MNXR192374: 2,4-dihydroxy-7-methoxy-2H-1,4-benzoxazin-3(4H)-one 2-D-glucosyltransferase

Reaction: UDP + DIMBOA beta-D-glucoside = DIMBOA + UDP-alpha-D-glucose
Mass and charge balanced.
Compounds:
- UDP (MNXM1102128; chebi:58223), C9H11N2O12P2, charge -3, SMILES O=C1C=CN([C@@H]2O[C@H](COP(=O)([O-])OP(=O)([O-])[O-])[C@@H](O)[C@H]2O)C(=O)N1
- DIMBOA beta-D-glucoside (MNXM7309; chebi:37573), C15H19NO10, charge 0, SMILES COC1=CC2=C(C=C1)N(O)C(=O)[C@@H](O[C@@H]1O[C@H](CO)[C@@H](O)[C@H](O)[C@H]1O)O2
- DIMBOA (MNXM1108154; metacycM:CPD-6366), C9H8NO5, charge -1, SMILES COC1=CC2=C(C=C1)N([O-])C(=O)C(O)O2
- UDP-alpha-D-glucose (MNXM1364019; chebi:58885), C15H22N2O17P2, charge -2, SMILES O=C1C=CN([C@@H]2O[C@H](COP(=O)([O-])OP(=O)([O-])O[C@H]3O[C@H](CO)[C@@H](O)[C@H](O)[C@H]3O)[C@@H](O)[C@H]2O)C(=O)N1
EC numbers: 2.4.1.202 (2,4-dihydroxy-7-methoxy-2H-1,4-benzoxazin-3(4H)-one 2-D-glucosyltransferase)

The same reaction in each source database:
- MetaCyc RXN-7022: UDP-alpha-D-glucose + DIMBOA => DIMBOA-beta-D-glucoside + UDP
